Type: small molecule
Organism: Homo sapiens

Curated causal relations that act on it:
1. SLC20A1 (Sodium-dependent phosphate transporter 1) up-regulates the quantity of [this small molecule] by relocalization.
  Evidence (PMID 11009570; Homo sapiens): Three families of NPCs have been reported to date. The type I family consists of a single species (NaPi-1), which has thus far been found only in rabbit kidney.28 The type II family consists of six species homologues, NaPi 2 to 7, that are expressed predominantly in renal epithelial tissues.The type III family is the most recently identified and consists of two members, Pit-1 (also called Glvr-1) and Pit-2 (also called Ram-1).34
2. SLC20A2 (Sodium-dependent phosphate transporter 2) up-regulates the quantity of [this small molecule] by relocalization.
  Evidence (PMID 11009570; Homo sapiens)
3. SLC34A1 (Sodium-dependent phosphate transport protein 2A) up-regulates the quantity of [this small molecule] by relocalization.
  Evidence (PMID 20335586; Homo sapiens, kidney): Genetic analysis revealed a homozygous in-frame duplication of 21 bp in SLC34A1, which encodes the renal sodium-inorganic phosphate cotransporter NaPi-IIa,
4. SLC34A2 (Sodium-dependent phosphate transport protein 2B) up-regulates the quantity of [this small molecule] by relocalization.
  Evidence (PMID 11009570; Homo sapiens, kidney): Three families of NPCs have been reported to date. The type I family consists of a single species (NaPi-1), which has thus far been found only in rabbit kidney.28 The type II family consists of six species homologues, NaPi 2 to 7, that are expressed predominantly in renal epithelial tissues.The type III family is the most recently identified and consists of two members, Pit-1 (also called Glvr-1) and Pit-2 (also called Ram-1).34
5. SLC34A3 (Sodium-dependent phosphate transport protein 2C) up-regulates the quantity of [this small molecule] by relocalization.
  Evidence (PMID 11880379; Homo sapiens, kidney): Growth is critically dependent on the retention of a variety of nutrients. The kidney contributes to this positive external balance. In the present study, we isolated a cDNA from the human and rat kidney that encodes a growth-related Na(+)-dependent inorganic phosphate (P(i)) cotransporter (type IIc).

Regulated entity: phosphate(3-)
Identifier: CHEBI:18367